Regulon: LtbR regulon
Organism: Renibacterium salmoninarum ATCC 33209
Source: RegPrecise 3
Regulator type: Transcription factor
Regulation mode: repressor
Size: 4 genes in 3 operons
Method: comparative genomics reconstruction; positions are relative to the first gene's start codon
Biological process: Leucine biosynthesis
Regulator family: IclR
Regulator locus tag: RSal33209_1791
Regulog: LtbR - Micrococcineae

Regulated operons:
Operon PF00324
  Site: TGTCTCAAGATGTGAGACG at -96 (score 5.5)
  PF00324 (RSal33209_0843): Predicted amino acid permease
Operon ltbR
  Site: CATCTCATATTCTGAGACG at -32 (score 5.8)
  ltbR (RSal33209_1791): Leucine and tryptophan biosynthesis transcriptional regulator LtbR, IclR family
Operon leuC-leuD
  Site: CGTCTCAGAATATGAGATG at -86 (score 5.8)
  leuC (RSal33209_1790): 3-isopropylmalate dehydratase large subunit (EC 4.2.1.33)
  leuD (RSal33209_1789): 3-isopropylmalate dehydratase small subunit (EC 4.2.1.33)
